# MORC1 (MORC family CW-type zinc finger 1)

Organism: Homo sapiens
Source: CollecTRI2
Regulator class: candidate transcription cofactor
Content: signed links from curated resources and from text mining of abstracts (ExTRI2); counts in brackets are statements of an increase or a decrease

Repressed targets (1):
- BDNF (brain derived neurotrophic factor): ExTRI2; PMID 26275923

Targets with no sign in the literature, given a positive sign by the database's default rules (1):
- MUC1 (mucin 1, cell surface associated): ExTRI2; PMID 16691537
